MNXR200331: reaction in the MetaNetX namespace

Reaction: nitrite (MNXM107) + a reduced one electron carrier (MNXM1134311) = nitric oxide (MNXM1107902) + Acceptor (MNXM8975) + H2O (WATER)
Not balanced or not checked.
Compounds:
- nitrite (MNXM107; chebi:16301), NO2, charge -1, SMILES O=N[O-]
- a reduced one electron carrier (MNXM1134311; metacycM:Donor-H1), H4*, charge 0, SMILES [H][*]([H])([H])[H]
- nitric oxide (MNXM1107902; chebi:16480), NO, charge 0, SMILES [N]=O
- Acceptor (MNXM8975; keggC:C00028)
- H2O (WATER; mnx:WATER), H2O, charge 0, SMILES [H]O[H]
EC numbers: 1.7.99

The same reaction in each source database:
- MetaCyc RXN-23850: nitric oxide + H2O + an oxidized electron carrier <= nitrite + a reduced one electron carrier + H+
